MNXR186641: reaction in the MetaNetX namespace

Reaction: 3-sulfanyl-1-hexanol + 2-aminoprop-2-enoate = S-3-(hexan-1-ol)-L-cysteine
Mass and charge balanced.
Compounds:
- 3-sulfanyl-1-hexanol (MNXM117492; chebi:77690), C6H14OS, charge 0, SMILES CCCC(S)CCO
- 2-aminoprop-2-enoate (MNXM734499; chebi:76565), C3H5NO2, charge 0, SMILES C=C([NH3+])C(=O)[O-]
- S-3-(hexan-1-ol)-L-cysteine (MNXM818946; chebi:156140), C9H19NO3S, charge 0, SMILES CCCC(CCO)SC[C@H]([NH3+])C(=O)[O-]

The same reaction in each source database:
- MetaCyc RXN-19548: S-(1-hydroxyhexan-3-yl)-L-cysteine => 2-aminoprop-2-enoate + 3-sulfanylhexan-1-ol
- Rhea 64768: S-3-(hexan-1-ol)-L-cysteine = 3-sulfanyl-1-hexanol + 2-aminoprop-2-enoate
- ModelSEED rxn46015: 3-sulfanylhexan-1-ol-[Cys] conjugate = Dehydroalanine + 3-sulfanylhexan-1-ol
